An enzyme

## Reaction
Release of an N-terminal amino acid, preferably a neutral or hydrophobic one, from a polypeptide. Aminoacyl-arylamides are poor substrates

This enzyme is aminopeptidase I.
EC 3.4.11.22
Class: Hydrolases > Acting on peptide bonds (peptidases) > Aminopeptidases
Also called: aminopeptidase III; aminopeptidase yscI (gene name); leucine aminopeptidase IV; yeast aminopeptidase I

## Comment
A 640-kDa, dodecameric enzyme best known as the major vacuolar aminopeptidase of yeast, Saccharomyces cervisiae, in which species it was first given the name aminopeptidase I (one), amongst others. Activity is stimulated by both Zn2+ and Cl- ions. Type example of peptidase family M18

## Orthologs
aminopeptidase I (LAP4, K01268): budding yeast APE1

## History
EC 3.4.11.22 created 1997

## References
Johnson MJ. Isolation and properties of a pure yeast polypeptidase. J Biol Chem 137:575-586 (1941)
Metz G and Rohm KH. Yeast aminopeptidase I. Chemical composition and catalytic properties. Biochim Biophys Acta 429:933-49 (1976) PMID:5147
Chang YH and Smith JA. Molecular cloning and sequencing of genomic DNA encoding aminopeptidase I from Saccharomyces cerevisiae. J Biol Chem 264:6979-83 (1989) PMID:2651436
Oda MN et al. Identification of a cytoplasm to vacuole targeting determinant in aminopeptidase I. J Cell Biol 132:999-1010 (1996) PMID:8601598
